PRKACG (Homo sapiens): relations recorded in INOH
The pairs below are inferred automatically from reactions and complexes. Any citations are for those, not for the pair itself. Where INOH names a whole class, such as kinases, every member is listed, tested or not.

PRKACG changes the state of AKT1 [PMID 13678960, 15996891, 16303314]; AKT2 [PMID 13678960, 15996891, 16303314]; AKT3 [PMID 13678960, 15996891, 16303314].
PRKACG controls phosphorylation of AKT1 [PMID 15996891, 16303314]; AKT2 [PMID 15996891, 16303314]; AKT3 [PMID 15996891, 16303314]; SRC [PMID 11804588].